Caption: Schematic diagram of redirection of acyl donor metabolic flux to A40926B0 biosynthesis based on the erCRISPR system in Nonomuraea gerenzanensis L70. The engineering strategies include blockage of the competing pathway (shown in blue), overexpression of critical enzyme (shown in green) and enhancement of specific precursor (shown in red). Abbreviations are: ACC, acetyl‐CoA carboxylase; ACP, acyl carrier protein; BCDH complex, branched‐chain α‐keto acid dehydrogenase complex; CLF, chain length factor; KS, ketosynthase; LipAB, lipoyl synthase & lipoyl transferase; NRPs, non‐ribosomal peptides; PKs, polyketides.
Paper: Redirection of acyl donor metabolic flux for lipopeptide A40926B0 biosynthesis. Tian‐Yu Xia, et al. Microb Biotechnol. 2022 Jun;15(6):1852-1866. PMC9151331, F1
Pathway figure: Redirection of acyl donor metabolic flux for lipopeptide A40926B0 biosynthesis
